Left side:
- quercetin [quercetin-7-olate]: CHEBI:57694; formula C15H9O7, charge -1; SMILES O=c1c(O)c(-c2ccc(O)c(O)c2)oc2cc([O-])cc(O)c12
- ATP [ATP(4−)]: CHEBI:30616; formula C10H12N5O13P3, charge -4; SMILES Nc1ncnc2c1ncn2[C@@H]1O[C@H](COP(=O)([O-])OP(=O)([O-])OP(=O)([O-])[O-])[C@@H](O)[C@H]1O
- H2O [water]: CHEBI:15377; formula H2O, charge 0; SMILES O
Right side:
- quercetin 3'-O-phosphate [quercetin 3'-O-phosphate(4-)]: CHEBI:747509; formula C15H7O10P, charge -4
- AMP [adenosine 5'-monophosphate(2−)]: CHEBI:456215; formula C10H12N5O7P, charge -2; SMILES Nc1ncnc2c1ncn2[C@@H]1O[C@H](COP(=O)([O-])[O-])[C@@H](O)[C@H]1O
- phosphate [hydrogenphosphate]: CHEBI:43474; formula HO4P, charge -2; SMILES O=P([O-])([O-])O
- 3 x H(+) [hydron]: CHEBI:15378; formula H, charge 1; SMILES [H+]
Status: approved, chemically balanced.

Literature: PMID:36084586

These participants make up RHEA:87923: quercetin + ATP + H2O = quercetin 3'-O-phosphate + AMP + phosphate + 3 H(+)
Cross-references: MetaCyc RXN-25716
Comment: Published in: Hsu, C., Tsai, H.Y., Chen, S.D., Chang, C.F. and Su, N.W. Molecular insights into a promiscuous dikinase catalyzing monophosphorylation of structurally diverse natural polyphenols. ACS Catalysis 15 (2025) 13179–13191. DOI:10.1021/acscatal.5c03147
